A KEGG ortholog group

Functional classification
- KEGG Orthology (KO) > Brite Hierarchies > Protein families: metabolism > Protein phosphatases and associated proteins
- KEGG Orthology (KO) > Brite Hierarchies > Protein families: genetic information processing > Spliceosome
- Protein phosphatases and associated proteins > Protein serine/threonine phosphatases > Phosphoprotein phosphatases (PPPs) > Protein phosphatase-1 > PP1-interacting proteins (PIPs)
- Spliceosome > Complex B > U4/U6.U5 tri-snRNP components > U5 snRNP specific factors

This ortholog is CD2 antigen cytoplasmic tail-binding protein 2.
KEGG ortholog K13099
Symbol: CD2BP2, PPP1R59

Genes in model organisms
- Homo sapiens (human): CD2BP2
- Mus musculus (house mouse): Cd2bp2
- Drosophila melanogaster (fruit fly): holn1
- Caenorhabditis elegans (nematode): teg-1
- Saccharomyces cerevisiae (budding yeast): LIN1
- Arabidopsis thaliana (thale cress): AT5G09390
- Rattus norvegicus (rat): Cd2bp2
- Danio rerio (zebrafish): cd2bp2
- Schizosaccharomyces pombe (fission yeast): lin1
- Oryza sativa japonica (Japanese rice): 4346897

References
- Heinze M et al. Investigating the functional role of CD2BP2 in T cells. Int Immunol 19:1313-8 (2007) PMID:17906334
- Geiger JA et al. Hole-in-one mutant phenotypes link EGFR/ERK signaling to epithelial tissue repair in Drosophila. PLoS One 6:e28349 (2011) PMID:22140578
